TBXA2R: pathway-derived functional interactions
Reactome functional interaction network. Organism: Homo sapiens.

TBXA2R acts on [activation] PRKCZ, SYK.
TBXA2R inhibits (-) [inhibition, same complex, shared input] GNA12, GNA13, GNAI2, GNB1, GNB5, GNG2, TGM2.
TBXA2R inhibits and is inhibited by (-) [inhibition, same complex, shared input] GNA11, GNA14, GNA15, GNAQ.
TBXA2R inhibits and is inhibited by (-) [inhibition, shared input] NHERF1.
TBXA2R is acted on by [activation] DNM1, GRK2, GRK3, PRKACA, PRKCA, PRKCB, PRKCD, PRKCE, PRKCG, PRKCH, PRKCQ, PRKG1.
TBXA2R is acted on by [catalysis, shared input] CYSLTR1, CYSLTR2.
TBXA2R is functionally linked, without direction, to [same complex, shared input] AAMP, ARR3, ARRB2, RAB11A.
TBXA2R is inhibited by (-) [inhibition] RAC1.